Alanine, aspartate and glutamate metabolism in Komagataella pastoris
Subsystem of Irani2015 - Genome-scale metabolic model of P.pastoris N-glycosylation (BioModels BIOMD0000001096), a genome-scale metabolic model of Komagataella pastoris. It holds 23 reactions and 23 genes.

1. (S)-1-pyrroline-5-carboxylate:NAD+ oxidoreductase (r248)
   NAD+_C21H27N7O14P2 + 2 H2O_H2O + (S)-1-Pyrroline-5-carboxylate_C5H7NO2 -> H+_H + NADH_C21H29N7O14P2 + L-Glutamate_C5H9NO4  (mitochondrion)
   Genes: PAS_chr2-2_0496

2. L-Aspartate:2-oxoglutarate aminotransferase (r517)
   2-Oxoglutarate_C5H6O5 + L-Aspartate_C4H7NO4 <-> Oxaloacetate_C4H4O5 + L-Glutamate_C5H9NO4  (mitochondrion)
   Genes: PAS_chr1-1_0200

3. L-Alanine:glyoxylate aminotransferase (r534)
   Glyoxylate_C2H2O3 + L-Alanine_C3H7NO2 -> Pyruvate_C3H4O3 + Glycine_C2H5NO2  (cytosol)
   Genes: PAS_chr4_0416

4. L-Alanine:2-oxoglutarate aminotransferase (r529)
   2-Oxoglutarate_C5H6O5 + L-Alanine_C3H7NO2 <-> Pyruvate_C3H4O3 + L-Glutamate_C5H9NO4  (cytosol)
   Genes: PAS_chr3_0482

5. L-Glutamate:NAD+ oxidoreductase (deaminating) (r236)
   H2O_H2O + NAD+_C21H27N7O14P2 + L-Glutamate_C5H9NO4 -> NADH_C21H29N7O14P2 + H+_H + 2-Oxoglutarate_C5H6O5 + NH3_H3N  (cytosol)
   Genes: PAS_chr2-1_0311

6. L-Glutamate:NADP+ oxidoreductase (transaminating) (r234)
   H+_H + NADPH_C21H30N7O17P3 + 2-Oxoglutarate_C5H6O5 + L-Glutamine_C5H10N2O3 -> NADP+_C21H28N7O17P3 + 2 L-Glutamate_C5H9NO4  (cytosol)
   Genes: PAS_chr3_1024

7. L-Aspartate:2-oxoglutarate aminotransferase (r518)
   2-Oxoglutarate_C5H6O5 + L-Aspartate_C4H7NO4 <-> Oxaloacetate_C4H4O5 + L-Glutamate_C5H9NO4  (cytosol)
   Genes: PAS_chr4_0974

8. 4-Aminobutanoate:2-oxoglutarate aminotransferase (r527)
   2-Oxoglutarate_C5H6O5 + 4-Aminobutanoate_C4H9NO2 <-> L-Glutamate_C5H9NO4 + Succinate semialdehyde_C4H6O3  (cytosol)
   Genes: (PAS_chr2-1_0107) or (PAS_chr4_0677)

9. L-glutamate 1-carboxy-lyase (4-aminobutanoate-forming) (r851)
   L-Glutamate_C5H9NO4 -> CO2_CO2 + 4-Aminobutanoate_C4H9NO2  (cytosol)
   Genes: (PAS_chr3_0965) or (PAS_chr2-1_0343)

10. Carbon-dioxide:ammonia ligase (r1073)
   2 ATP_C10H16N5O13P3 + H2O_H2O + CO2_CO2 + L-Glutamine_C5H10N2O3 -> 2 ADP_C10H15N5O10P2 + Orthophosphate_H3O4P + L-Glutamate_C5H9NO4 + Carbamoyl phosphate_CH4NO5P  (cytosol)
   Genes: PAS_chr2-2_0142

11. L-Glutamate:ammonia ligase (ADP-forming) (r1050)
   ATP_C10H16N5O13P3 + L-Glutamate_C5H9NO4 + NH3_H3N -> ADP_C10H15N5O10P2 + Orthophosphate_H3O4P + L-Glutamine_C5H10N2O3  (cytosol)
   Genes: PAS_chr4_0785

12. L-glutamate:NAD+ oxidoreductase (transaminating) (r235)
   NADH_C21H29N7O14P2 + H+_H + 2-Oxoglutarate_C5H6O5 + L-Glutamine_C5H10N2O3 -> NAD+_C21H27N7O14P2 + 2 L-Glutamate_C5H9NO4  (cytosol)
   Genes: PAS_chr3_1024

13. 5-phosphoribosylamine:diphosphate phospho-alpha-D-ribosyltransferase (r478)
   H2O_H2O + 5-Phospho-alpha-D-ribose 1-diphosphate_C5H13O14P3 + L-Glutamine_C5H10N2O3 -> Diphosphate_H4O7P2 + L-Glutamate_C5H9NO4 + 5-Phosphoribosylamine_C5H12NO7P  (cytosol)
   Genes: PAS_chr1-1_0430

14. L-glutamine:D-fructose-6-phosphate isomerase (deaminating); (r526)
   beta-D-Fructose 6-phosphate_C6H13O9P + L-Glutamine_C5H10N2O3 -> L-Glutamate_C5H9NO4 + D-Glucosamine 6-phosphate_C6H14NO8P  (cytosol)
   Genes: PAS_chr2-1_0626

15. L-Glutamine amidohydrolase (r785)
   H2O_H2O + L-Glutamine_C5H10N2O3 -> L-Glutamate_C5H9NO4 + NH3_H3N  (cytosol)

16. L-Glutamate:NADP+ oxidoreductase (deaminating) (r237)
   H+_H + NADPH_C21H30N7O17P3 + 2-Oxoglutarate_C5H6O5 + NH3_H3N -> H2O_H2O + NADP+_C21H28N7O17P3 + L-Glutamate_C5H9NO4  (cytosol)
   Genes: PAS_chr1-1_0107

17. Succinate-semialdehyde:NADP+ oxidoreductase (r147)
   H2O_H2O + NADP+_C21H28N7O17P3 + Succinate semialdehyde_C4H6O3 <-> H+_H + NADPH_C21H30N7O17P3 + Succinate_C4H6O4  (cytosol)
   Genes: PAS_chr1-3_0024

18. L-Aspartic acid:oxygen oxidoreductase (deaminating) (r239)
   H2O_H2O + Oxygen_O2 + L-Aspartate_C4H7NO4 -> Oxaloacetate_C4H4O5 + H2O2_H2O2 + NH3_H3N  (cytosol)
   Genes: PAS_chr3_0406

19. L-Asparagine amidohydrolase (r780)
   H2O_H2O + L-Asparagine_C4H8N2O3 -> L-Aspartate_C4H7NO4 + NH3_H3N  (cytosol)
   Genes: (PAS_chr3_0591) or (PAS_chr2-2_0481)

20. L-Citrulline:L-aspartate ligase (AMP-forming) (r1065)
   ATP_C10H16N5O13P3 + L-Citrulline_C6H13N3O3 + L-Aspartate_C4H7NO4 -> Diphosphate_H4O7P2 + AMP_C10H14N5O7P + N-(L-Arginino)succinate_C10H18N4O6  (cytosol)
   Genes: PAS_chr3_0216

21. 2-(Nomega-L-arginino)succinate arginine-lyase (fumarate-forming) (r961)
   N-(L-Arginino)succinate_C10H18N4O6 -> Fumarate_C4H4O4 + L-Arginine_C6H14N4O2  (cytosol)
   Genes: PAS_chr1-1_0389

22. L-aspartate:L-glutamine amido-ligase (AMP-forming) (r1072)
   ATP_C10H16N5O13P3 + H2O_H2O + L-Aspartate_C4H7NO4 + L-Glutamine_C5H10N2O3 -> Diphosphate_H4O7P2 + AMP_C10H14N5O7P + L-Glutamate_C5H9NO4 + L-Asparagine_C4H8N2O3  (cytosol)
   Genes: PAS_chr3_0675

23. D-alanine:oxygen oxidoreductase (deaminating) (r1088)
   H2O_H2O [cytosol] + Oxygen_O2 [peroxisome] + L-Alanine_C3H7NO2 [peroxisome] -> H2O2_H2O2 [peroxisome] + Pyruvate [peroxisome] + NH3 [peroxisome]
   Genes: PAS_chr3_0406